Riboflavin biosynthesis in Anaeromyxobacter dehalogenans (strain ATCC BAA-258 / DSM 21875 / 2CP-1)

Class: Cofactor biosynthesis

Sub-pathway: riboflavin from 2-hydroxy-3-oxobutyl phosphate and 5-amino-6-(D-ribitylamino)uracil
Step 1 of 2: 6,7-dimethyl-8-ribityllumazine synthase, gene ribH (A2cp1_2923), UniProt B8JEW4, EC 2.5.1.78
  (2S)-2-hydroxy-3-oxobutyl phosphate + 5-amino-6-(D-ribitylamino)uracil = 6,7-dimethyl-8-(1-D-ribityl)lumazine + phosphate + 2 H2O + H(+) [RHEA:26152]
  Evidence for the pathway: by sequence model
